iCHOv1_DG44: Citric Acid Cycle
Organism: Cricetulus griseus
9 reactions and 11 genes.
The model file names no subsystems; reactions are grouped by the subsystem or pathway that their identifiers have in BiGG, VMH, KEGG or MetaCyc, so a group may be only a fragment of its pathway.

- ATP + Citrate + CoA -> Acetyl-CoA + ADP + Oxaloacetate + Phosphate in the cytosol. ATP-Citrate lyase (EC 4.1.3.6, 2.3.3.8), encoded by Acly. Rhea 21163, 21160; KEGG R00352; MetaNetX MNXR95268.
- L-Malate + NAD+ <-> H+ + NADH + Oxaloacetate in the cytosol. Malate dehydrogenase (EC 1.1.1.37, 1.1.1.299), encoded by Mdh1b or Mdh1. Rhea 21432, 21433; KEGG R00342; MetaNetX MNXR101439.
- Citrate <-> Isocitrate in the cytosol. Aconitate hydratase (EC 4.2.1.3), encoded by Aco1 or Aco2. Rhea 10339, 10336; KEGG R01324; MetaNetX MNXR95384.
- Fumarate + H2O <-> L-Malate in the mitochondria. Fumarase  mitochondrial (EC 4.2.1.2), encoded by Fh. Rhea 12463, 12461; KEGG R01082; MetaNetX MNXR99705.
- L-Malate + NAD+ <-> H+ + NADH + Oxaloacetate in the mitochondria. Malate dehydrogenase  mitochondrial (EC 1.1.1.37, 1.1.1.299), encoded by Mdh2. Rhea 21432, 21433; KEGG R00342; MetaNetX MNXR101439.
- Acetyl-CoA + H2O + Oxaloacetate -> Citrate + CoA + H+ in the mitochondria. Citrate synthase (EC 2.3.3.16, 2.3.3.1, 2.3.3.3), encoded by Cs. Rhea 16847, 16846; KEGG R00351; MetaNetX MNXR96920.
- Citrate <-> Isocitrate in the mitochondria. Aconitate hydratase (EC 4.2.1.3), encoded by Aco2. Rhea 10339, 10336; KEGG R01324; MetaNetX MNXR95384.
- Isocitrate + NADP+ <-> 2-Oxoglutarate + CO2 + NADPH in the mitochondria. Isocitrate dehydrogenase  NADP (EC 1.1.1.42), encoded by Idh2. Rhea 19629, 19630; KEGG R00267; MetaNetX MNXR100781.
- CoA + GTP + Succinate <-> GDP + Phosphate + Succinyl-CoA in the mitochondria. Succinyl-CoA ligase (GDP-forming) (EC 6.2.1.4), encoded by Suclg1 and Suclg2. Rhea 22121, 22123; KEGG R00432; MetaNetX MNXR104637.